NSE5 (SGD:S000004485)
Organism: Saccharomyces cerevisiae S288C
Type: Gene Ontology causal activity model

Annotated activities:
- NSE5 acts in DNA repair [mutant phenotype: PMID 15738391]
Other statements:
- NSE5 (contributes to SUMO transferase activity (input SMC5; input YKU70)) [direct assay: PMID 15738391]
- NSE5 (located in nucleus) [high throughput direct assay: PMID 14690591]
- NSE5 (part of Smc5-Smc6 complex) [direct assay: PMID 15738391]